Reaction catalysed:
- kanamycin B + acetyl-CoA = N(6')-acetylkanamycin B + CoA + H(+)
Rhea reactions: kanamycin B + acetyl-CoA = N(6')-acetylkanamycin B + CoA + H(+) (RHEA:16449)

Swiss-Prot proteins (12 in 11 organisms):
- Acinetobacter baumannii: Q43899
- Acinetobacter genomosp. 13: Q44245
- Acinetobacter haemolyticus: Q44057
- Citrobacter koseri (Citrobacter diversus): aacA1 (P10051)
- Klebsiella aerogenes (Enterobacter aerogenes): aacA7 (P50858)
- Klebsiella pneumoniae: aacA4 (P19650)
- Morganella morganii (Proteus morganii): aacA7 (Q15BH7)
- Salmonella enteritidis: Q9R381
- Salmonella typhimurium (strain LT2 / SGSC1412 / ATCC 700720): STM1619 (Q8ZPB6)
- Serratia marcescens: Q54441, aacA4 (P20092)
- Stenotrophomonas maltophilia (Pseudomonas maltophilia) (Xanthomonas maltophilia): Q9RBW7

This is EC 2.3.1.82, aminoglycoside 6'-N-acetyltransferase.
Other names: 6'-aminoglycoside-N-acetyltransferase; AAC(6'); aminoglycoside N(6')-acetyltransferase; kanamycin 6'-N-acetyltransferase
Class: Transferases (EC 2.-.-.-) > Acyltransferases (EC 2.3.-.-) > Transferring groups other than amino-acyl groups (EC 2.3.1.-)
Comments:
- The antibiotics kanamycin A, kanamycin B, neomycin, gentamicin C1a, gentamicin C2, sisomicin and tobramycin are substrates.
- The antibiotic paromomycin is not a substrate.
- The 6-amino group of the purpurosamine ring is acetylated.
- Formerly EC 2.3.1.55.
